# serine/threonine-protein kinase TTK/MPS1
KEGG ortholog K08866
Symbol: TTK, MPS1
EC: 2.7.12.1

Pathways:
Cell cycle (map04110)
Cell cycle - yeast (map04111)

Functional classification:
KEGG Orthology (KO) > Brite Hierarchies > Protein families: metabolism > Protein kinases
KEGG Orthology (KO) > Brite Hierarchies > Protein families: genetic information processing > Chromosome and associated proteins
Enzymes > 2. Transferases > 2.7  Transferring phosphorus-containing groups > 2.7.12  Dual-specificity kinases (those acting on Ser/Thr and Tyr residues) > 2.7.12.1  dual-specificity kinase
Protein kinases > Serine/threonine kinases: Other > TTK family
Chromosome and associated proteins > Eukaryotic type > Centromeric chromatin formation proteins > SAC (spindle assembly checkpoint) factors > Protein kinases

Genes in model organisms:
Homo sapiens (human): TTK
Mus musculus (house mouse): Ttk
Drosophila melanogaster (fruit fly): Mps1
Saccharomyces cerevisiae (budding yeast): MPS1
Arabidopsis thaliana (thale cress): PPK1
Rattus norvegicus (rat): Ttk
Danio rerio (zebrafish): ttk
Schizosaccharomyces pombe (fission yeast): mph1
Oryza sativa japonica (Japanese rice): 4333851

Cross-references:
COG: COG0515
GO: 0004712

References:
Yang CH et al. Mps1 phosphorylation sites regulate the function of centrin 2 in centriole assembly. Mol Biol Cell 21:4361-72 (2010) doi:10.1091/mbc.E10-04-0298
